Decrease, Smoothend relocation and activation leads to Decrease, GLI1/2 translocation to nucleus
Key event relationship 2735, AOP-Wiki
Upstream event: Decrease, Smoothend relocation and activation
Downstream event: Decrease, GLI1/2 translocation to nucleus

Taxa (evidence): mice (high), human (low)
Life stages: Embryo (high)
Sex: Unspecific

Part of:
- Antagonism of Smoothened receptor leading to orofacial clefting (AOP 460)

Description:
The Smoothened (SMO) receptor is Class F G protein coupled receptor involved in signal transduction of the Sonic Hedgehog (SHH) pathway. It includes distinct functional groups including ligand binding pockets, cysteine rich domain (CRD), transmembrane helix (TM), extracellular loop (ECL), intracellular loop (ICL), and a carboxyl-terminal tail (C-term tail) (Arensdorf, Marada et al. 2016). SMO signaling is dependent upon its relocation to a subcellular location. This relocation occurs in the primary cilium (PC) in vertebrates (Huangfu and Anderson 2005). Relocation of SMO to the PC typically occurs within ~20 minutes of agonist stimulation (Arensdorf, Marada et al. 2016).
The Glioma-associated onocogene (Gli) family of zinc finger transcription factors (Gli1, Gli2, Gli3) are the primarily downstream effectors of the Hedgehog (HH) signaling cascade. When HH ligand binds to Patched (PTCH), its’ inhibition on SMO is relieved. SMO this then able to accumulate to the tip of primary cilium in its’ active form (Corbit, Aanstad et al. 2005, Rohatgi, Milenkovic et al. 2007, Kim, Kato et al. 2009). SMO causes the GLI family to become dislodged from their complex with the negative regulator of HH signaling, Suppressor of Fused (Sufu) (Kogerman, Grimm et al. 1999, Pearse, Collier et al. 1999, Stone, Murone et al. 1999, Tukachinsky, Lopez et al. 2010). The GLI-Sufu complex maintains retention of Gli in the cytosol allowing for exposure to phosphorylation via protein kinase A (PKA) which inhibits downstream signal transduction (Tuson, He et al. 2011). When SMO is activated, the GLI2/3-Sufu complex is dismantled allowing for retrograde transport of GLI back into the nucleus (Kim, Kato et al. 2009). ).
The GLI family is found in both a long activator form (GliA) or a proteolytically cleaved repressor form (GliR). Current understanding is that Gli3 functions primarily as a repressor while Gli1 and Gli2 function mainly as activators of the pathway and that recruitment of SMO to the cilium leads to an increase in the ratio of GliA:GliR (Hui and Angers 2011, Liu 2016). Downstream transcription is primarily activated by Gli2 and repressed by Gli3 (Wang, Fallon et al. 2000, Bai, Auerbach et al. 2002, Persson, Stamataki et al. 2002). Gli1 serves primarily as an activator of transcription and works through amplification of the activated state (Park, Bai et al. 2000).

Evidence collection:
Pubmed was used as the primary database for evidence collection. Searches are organized by the date and search terms and appear below in Table 1. Search results were initially screened through review of the title and abstract for potential for data relating SMO relocation and GLI1/2 translocation. Each selected publication and its’ data were then examined to determine if support or lack thereof existed for this KER. Papers that did not show any data relating to this KER were discarded.
Table 1: KER 2735 evidence collection strategy

Biological plausibility:
SMO signaling is dependent upon its relocation to a subcellular location. This relocation occurs in the primary cilium (PC) in vertebrates (Huangfu and Anderson 2005). It has been shown that SMO localization to the tip of the primary cilia is essential for the SHH signaling cascade via the GLI transcription factors(Corbit, Aanstad et al. 2005, Rohatgi, Milenkovic et al. 2007, Rohatgi, Milenkovic et al. 2009)

Empirical evidence:
- In vitro
- NIH 3T3 clones with stable HA-Gli2 expression were created and a line with low HA-Gli2 expression was selected for further study. The reporter activity was induced by ShhN and fully inhibited by cyclopamine. When stimulated with ShhN, antibody staining was used to verify that Gli2 accumulates at the tip of the primary cilia. Immunostaining was also used to find that Gli2 accumulated in the nucleus of cells treated with ShhN. Using nuclear extracts of unstimulated cells HA-Gli2R was predominantly localized in the nucleus while in stimulated cells HA-Gli2 increased and HA-Gli2 decreased. Cells treated with Shh agonist SAG also had SMO accumulation in the primary cilia and increased HA-Gli2A in the nucleus (Kim, Kato et al. 2009).
- NIH 3T3 cells were used to study whether the oxysterols and/or cholesterol are required for SHH signaling. Cells were depleted of sterols via incubation with methyl-β-cyclodextrin (MCD). Fluorinated sterols were added back as soluble components and the cells were stimulated with Shh ligand. Assays were performed for recruitment of endogenous SMO to the primary cilia and for pathway activation using a transcriptional reporter assay. Sterol depletion blocked relocation of SMO to the cilia and SHH activation. Cholesterol and 25-fluorocholesterol both rescued sterol depleted cells and restored SHH pathway activation (Huang, Nedelcu et al. 2016).
- MMS1 (human myeloma) cells were used to study whether activation of Gli1 is required for its’ translocation to the nucleus. Forskolin (FSK) which acts by blocking GLI1 access to PKA was added to culture for 24h at 10µm. The nuclear localization of GLI1 was significantly decreased in the Prescence of FSK (Blotta, Jakubikova et al. 2012).
- In vivo
- none identified

Uncertainties and inconsistencies:
While we know that entry to the cilia is tightly controlled, the exact mechanism of SMO ciliary trafficking is not fully understood. The PC is separated from the plasma membrane by the ciliary pockets and the transition zone which function together to regulate the movement of lipids and proteins in and out of the organelle (Goetz, Ocbina et al. 2009, Rohatgi and Snell 2010). The SHH receptor PTCH contains a ciliary localization sequence in its’ carboxy tail. Localization of PTCH to the PC is essential for inhibition of SMO as deletion of the CLS in PTCH prevents PTCH localization as well as inhibition of SMO (Kim, Hsia et al. 2015) (53). SMO also contains a CLS, but only accumulates in the PC upon ligand binding (Corbit, Aanstad et al. 2005). The entry of SMO into the PC is thought to occur either laterally through the ciliary pockets or internally via recycling endosomes (Milenkovic, Scott et al. 2009). Once inside the PC, SMO can diffuse freely, however it will usually accumulate in specific locations depending upon its’ activation state. Inactive SMO will accumulate more at the base of the PC while active SMO will accumulate in the tip of the PC (Milenkovic, Weiss et al. 2015).

Quantitative understanding:
The data presented in support of this KER includes in vitro studies. The in vitro work offers data that SMO relocates to the tip of the primary cilium and that this plays a role in the translocation of the GLI transcription factors to the nucleus. The quantitative understanding of this linkage is low as studies including dose-response and time-course were not found.

Time scale:
Relocation of SMO to the PC typically occurs within ~20 minutes of agonist stimulation (Arensdorf, Marada et al. 2016). No data was found with regards to GLI1/2 translocation.

Taxonomic applicability:
The relationship between a decrease in translocation of SMO and a decrease in GLI1/2 translocation to the nucleus has been shown repeatedly in mice models as detailed in the empirical evidence section. The relationship is biologically plausible in human, but to date no specific experiments have addressed this question. The SHH pathway is well understood to be fundamental to proper embryonic development. For this reason, this KER is applicable to the embryonic stage with a high level of confidence.

References:
Arensdorf, A. M., S. Marada and S. K. Ogden (2016). "Smoothened Regulation: A Tale of Two Signals." Trends Pharmacol Sci 37(1): 62-72.
Bai, C. B., W. Auerbach, J. S. Lee, D. Stephen and A. L. Joyner (2002). "Gli2, but not Gli1, is required for initial Shh signaling and ectopic activation of the Shh pathway." Development 129(20): 4753-4761.
Blotta, S., J. Jakubikova, T. Calimeri, A. M. Roccaro, N. Amodio, A. K. Azab, U. Foresta, C. S. Mitsiades, M. Rossi, K. Todoerti, S. Molica, F. Morabito, A. Neri, P. Tagliaferri, P. Tassone, K. C. Anderson and N. C. Munshi (2012). "Canonical and noncanonical Hedgehog pathway in the pathogenesis of multiple myeloma." Blood 120(25): 5002-5013.
Brugmann, S. A., D. R. Cordero and J. A. Helms (2010). "Craniofacial ciliopathies: A new classification for craniofacial disorders." Am J Med Genet A 152A(12): 2995-3006.
Corbit, K. C., P. Aanstad, V. Singla, A. R. Norman, D. Y. R. Stainier and J. F. Reiter (2005). "Vertebrate Smoothened functions at the primary cilium." Nature 437(7061): 1018-1021.
Goetz, S. C., P. J. Ocbina and K. V. Anderson (2009). "The primary cilium as a Hedgehog signal transduction machine." Methods Cell Biol 94: 199-222.
Huang, P., D. Nedelcu, M. Watanabe, C. Jao, Y. Kim, J. Liu and A. Salic (2016). "Cellular Cholesterol Directly Activates Smoothened in Hedgehog Signaling." Cell 166(5): 1176-1187.e1114.
Huangfu, D. and K. V. Anderson (2005). "Cilia and Hedgehog responsiveness in the mouse." Proc Natl Acad Sci U S A 102(32): 11325-11330.
Hui, C. C. and S. Angers (2011). "Gli proteins in development and disease." Annu Rev Cell Dev Biol 27: 513-537.
Kim, J., E. Y. Hsia, A. Brigui, A. Plessis, P. A. Beachy and X. Zheng (2015). "The role of ciliary trafficking in Hedgehog receptor signaling." Sci Signal 8(379): ra55.
Kim, J., M. Kato and P. A. Beachy (2009). "Gli2 trafficking links Hedgehog-dependent activation of Smoothened in the primary cilium to transcriptional activation in the nucleus." Proc Natl Acad Sci U S A 106(51): 21666-21671.
Kogerman, P., T. Grimm, L. Kogerman, D. Krause, A. B. Undén, B. Sandstedt, R. Toftgård and P. G. Zaphiropoulos (1999). "Mammalian suppressor-of-fused modulates nuclear-cytoplasmic shuttling of Gli-1." Nat Cell Biol 1(5): 312-319.
Liu, K. J. (2016). "Craniofacial Ciliopathies and the Interpretation of Hedgehog Signal Transduction." PLoS Genet 12(12): e1006460.
Milenkovic, L., M. P. Scott and R. Rohatgi (2009). "Lateral transport of Smoothened from the plasma membrane to the membrane of the cilium." J Cell Biol 187(3): 365-374.
Milenkovic, L., L. E. Weiss, J. Yoon, T. L. Roth, Y. S. Su, S. J. Sahl, M. P. Scott and W. E. Moerner (2015). "Single-molecule imaging of Hedgehog pathway protein Smoothened in primary cilia reveals binding events regulated by Patched1." Proc Natl Acad Sci U S A 112(27): 8320-8325.
Millington, G., K. H. Elliott, Y. T. Chang, C. F. Chang, A. Dlugosz and S. A. Brugmann (2017). "Cilia-dependent GLI processing in neural crest cells is required for tongue development." Dev Biol 424(2): 124-137.
Park, H. L., C. Bai, K. A. Platt, M. P. Matise, A. Beeghly, C. C. Hui, M. Nakashima and A. L. Joyner (2000). "Mouse Gli1 mutants are viable but have defects in SHH signaling in combination with a Gli2 mutation." Development 127(8): 1593-1605.
Pearse, R. V., 2nd, L. S. Collier, M. P. Scott and C. J. Tabin (1999). "Vertebrate homologs of Drosophila suppressor of fused interact with the gli family of transcriptional regulators." Dev Biol 212(2): 323-336.
Persson, M., D. Stamataki, P. te Welscher, E. Andersson, J. Böse, U. Rüther, J. Ericson and J. Briscoe (2002). "Dorsal-ventral patterning of the spinal cord requires Gli3 transcriptional repressor activity." Genes Dev 16(22): 2865-2878.
Rohatgi, R., L. Milenkovic, R. B. Corcoran and M. P. Scott (2009). "Hedgehog signal transduction by Smoothened: pharmacologic evidence for a 2-step activation process." Proc Natl Acad Sci U S A 106(9): 3196-3201.
Rohatgi, R., L. Milenkovic and M. P. Scott (2007). "Patched1 regulates hedgehog signaling at the primary cilium." Science 317(5836): 372-376.
Rohatgi, R. and W. J. Snell (2010). "The ciliary membrane." Curr Opin Cell Biol 22(4): 541-546.
Stone, D. M., M. Murone, S. Luoh, W. Ye, M. P. Armanini, A. Gurney, H. Phillips, J. Brush, A. Goddard, F. J. de Sauvage and A. Rosenthal (1999). "Characterization of the human suppressor of fused, a negative regulator of the zinc-finger transcription factor Gli." J Cell Sci 112 ( Pt 23): 4437-4448.
Tukachinsky, H., L. V. Lopez and A. Salic (2010). "A mechanism for vertebrate Hedgehog signaling: recruitment to cilia and dissociation of SuFu-Gli protein complexes." J Cell Biol 191(2): 415-428.
Tuson, M., M. He and K. V. Anderson (2011). "Protein kinase A acts at the basal body of the primary cilium to prevent Gli2 activation and ventralization of the mouse neural tube." Development 138(22): 4921-4930.
Wang, B., J. F. Fallon and P. A. Beachy (2000). "Hedgehog-regulated processing of Gli3 produces an anterior/posterior repressor gradient in the developing vertebrate limb." Cell 100(4): 423-434.